Reaction catalysed:
- 1-aminocyclopropane-1-carboxylate + H2O = 2-oxobutanoate + NH4(+)
Rhea reactions: 1-aminocyclopropane-1-carboxylate + H2O = 2-oxobutanoate + NH4(+) (RHEA:16933)
Cofactors recorded on its proteins: pyridoxal 5'-phosphate (55)

Swiss-Prot proteins (55 in 55 organisms):
- Acidovorax ebreus (strain TPSY) (Diaphorobacter sp. (strain TPSY)): acdS (B9MGI8)
- Agrobacterium tumefaciens: acdS (Q9AHF0)
- Arabidopsis thaliana (Mouse-ear cress): DCD (F4HYF3)
- Bradyrhizobium diazoefficiens (strain JCM 10833 / BCRC 13528 / IAM 13628 / NBRC 14792 / USDA 110): acdS (Q89XR6)
- Bradyrhizobium sp. (strain BTAi1 / ATCC BAA-1182): acdS (A5EJ46)
- Bradyrhizobium sp. (strain ORS 278): acdS (A4YUJ5)
- Burkholderia ambifaria (strain ATCC BAA-244 / DSM 16087 / CCUG 44356 / LMG 19182 / AMMD) (Burkholderia cepacia (strain AMMD)): acdS (Q0B569)
- Burkholderia ambifaria (strain MC40-6): acdS (B1YYR8)
- Burkholderia cenocepacia (strain ATCC BAA-245 / DSM 16553 / LMG 16656 / NCTC 13227 / J2315 / CF5610) (Burkholderia cepacia (strain J2315)): acdS (B4EJA6)
- Burkholderia cenocepacia (strain HI2424): acdS (A0AXI7)
- Burkholderia lata (strain ATCC 17760 / DSM 23089 / LMG 22485 / NCIMB 9086 / R18194 / 383): acdS (Q390Z5)
- Burkholderia mallei (strain ATCC 23344): acdS (Q62CE3)
- Burkholderia mallei (strain NCTC 10229): acdS (A2RWH4)
- Burkholderia mallei (strain NCTC 10247): acdS (A3ME84)
- Burkholderia mallei (strain SAVP1): acdS (A1UVN3)
- Burkholderia multivorans (strain ATCC 17616 / 249): acdS (A9AQJ3)
- Burkholderia orbicola (strain AU 1054): acdS (Q1BL32)
- Burkholderia orbicola (strain MC0-3): acdS (B1K774)
- Burkholderia pseudomallei (strain 1106a): acdS (A3P669)
- Burkholderia pseudomallei (strain 1710b): acdS (Q3JLQ0)
- Burkholderia pseudomallei (strain 668): acdS (A3NKK4)
- Burkholderia pseudomallei (strain K96243): acdS (Q63KN7)
- Burkholderia thailandensis (strain ATCC 700388 / DSM 13276 / CCUG 48851 / CIP 106301 / E264): acdS (Q2T6A1)
- Burkholderia vietnamiensis (strain G4 / LMG 22486) (Burkholderia cepacia (strain R1808)): acdS (A4JKV8)
- Cryptococcus deneoformans (strain JEC21 / ATCC MYA-565) (Cryptococcus neoformans var. neoformans serotype D): CNB00190 (Q5KMX3)
- Cupriavidus necator (strain ATCC 17699 / DSM 428 / KCTC 22496 / NCIMB 10442 / H16 / Stanier 337) (Ralstonia eutropha): acdS (Q0K1H0)
- Enterobacter cloacae: acdS (Q9ZHW3)
- Gillisella ampelina (strain ATCC BAA-846 / DSM 112012 / S4) (Agrobacterium vitis): acdS (B9K206)
- Mesorhizobium japonicum (strain LMG 29417 / CECT 9101 / MAFF 303099) (Mesorhizobium loti (strain MAFF 303099)): acdS (Q98AM7)
- Methylibium petroleiphilum (strain ATCC BAA-1232 / LMG 22953 / PM1): acdS (A2SLW2)
- Methylobacterium nodulans (strain LMG 21967 / CNCM I-2342 / ORS 2060): acdS (B8IP05)
- Methylobacterium sp. (strain 4-46): acdS (B0UGM0)
- Paraburkholderia phytofirmans (strain DSM 17436 / LMG 22146 / PsJN) (Burkholderia phytofirmans): acdS (B2TBV3)
- Paraburkholderia xenovorans (strain LB400): acdS (Q13ME5)
- Paracidovorax citrulli (strain AAC00-1) (Acidovorax citrulli): acdS (A1TVP2)
- Pseudomonas fluorescens: acdS (Q51813)
- Pseudomonas putida (Arthrobacter siderocapsulatus): acdS (Q5PWZ8)
- Pseudomonas savastanoi pv. phaseolicola (strain 1448A / Race 6) (Pseudomonas syringae pv. phaseolicola (strain 1448A / Race 6)): acdS (Q48KS9)
- Pseudomonas sp. (strain 6G5): acdS (P30297)
- Pseudomonas sp. (strain ACP): acdS (Q00740)
- Pseudomonas syringae pv. syringae (strain B728a): acdS (Q4ZVH4)
- Pseudomonas syringae pv. tomato (strain ATCC BAA-871 / DC3000): acdS (Q87YW7)
- Pyrococcus abyssi (strain GE5 / Orsay): PYRAB00630 (Q9V2L2)
- Pyrococcus furiosus (strain ATCC 43587 / DSM 3638 / JCM 8422 / Vc1): PF0010 (Q8U4R3)
- Pyrococcus horikoshii (strain ATCC 700860 / DSM 12428 / JCM 9974 / NBRC 100139 / OT-3): PH0054 (O57809)
- Ralstonia nicotianae (strain ATCC BAA-1114 / GMI1000) (Ralstonia solanacearum): acdS (Q8XS35)
- Ralstonia pickettii (strain 12J): acdS (B2UGM5)
- Rhizobium leguminosarum bv. viciae: acdS (Q93AG0)
- Rhizobium rhizogenes (strain K84 / ATCC BAA-868) (Agrobacterium radiobacter): acdS (B9JJB7)
- Schizosaccharomyces pombe (strain 972 / ATCC 24843) (Fission yeast): SPAC922.03 (Q9URX3)
- Thermotoga maritima (strain ATCC 43589 / DSM 3109 / JCM 10099 / NBRC 100826 / MSB8): TM_0225 (Q9WY68)
- Variovorax paradoxus: acdS (Q6J256)
- Variovorax paradoxus (strain S110): acdS (C5CQC9)
- Verticillium dahliae (strain VdLs.17 / ATCC MYA-4575 / FGSC 10137) (Verticillium wilt): VDAG_10392 (P0DYJ4)
- Williopsis saturnus (Yeast) (Cyberlindnera saturnus): Q7M523

This is EC 3.5.99.7, 1-aminocyclopropane-1-carboxylate deaminase.
Other names: 1-aminocyclopropane-1-carboxylate endolyase (deaminating); 1-aminocyclopropane carboxylic acid deaminase; ACC deaminase
Class: Hydrolases (EC 3.-.-.-) > Acting on carbon-nitrogen bonds, other than peptide bonds (EC 3.5.-.-) > In other compounds (EC 3.5.99.-)
Comments:
- The enzyme, found in certain soil bacteria and fungi, catalyzes the ring opening of 1-aminocyclopropane-1-carboxylate, the immediate precursor to ethylene, an important plant hormone that regulates fruit ripening and other processes.
- The enzyme releases an unstable enamine product that tautomerizes to an imine form, which undergoes spontaneous hydrolytic deamination.
- The enzyme has been used to make fruit ripening dependent on externally added ethylene, as it removes the substrate for endogenous ethylene formation.
- Formerly EC 4.1.99.4.
